Possible Homo sapiens genes, matched automatically to the figure's text: CHAT, DIP, LAP, TRA
Possible Mus musculus genes, matched automatically to the figure's text: Chat, Tal, Loricrin

Caption: Red indicates genes that are enriched in cancer signaling pathways. The four genes, TCF7L2, NRAS, CTNNB1, and KRAS, framed in yellow are jointly enriched by these two pathways and are mainly involved in cell proliferation.
Paper: Bioinformatic analysis and clinical diagnostic value of hsa_circ_0004099 in acute ischemic stroke. Jiqing Zheng, et al. PLoS One. 2022;17(11):e0277832. PMC9674149, F7
Pathway figure: Kyoto encyclopedia of genes and genomes (KEGG) signaling pathway map
